# Solute carrier family 13 member 4 (gene SLC13A4, UniProt Q9UKG4, HMDBP03098, locus 7q33); also called Na(+)/sulfate cotransporter SUT-1, NaS2

Organism: Homo sapiens
Location: Membrane; Multi-pass membrane protein
General function: Involved in transporter activity
Specific function: Sodium/sulfate cotransporter that mediates sulfate reabsorption in the high endothelial venules (HEV)
Domains: Na_sulph_symp (PF00939)

## Associated metabolites
Sodium; Phenol; Sulfate

## Gene Ontology
Component: membrane; cell part
Function: transporter activity
Process: establishment of localization; transport; ion transport; sodium ion transport; monovalent inorganic cation transport; transmembrane transport; cation transport

## References
PMID 15489334, PMID 12690205, PMID 12853948, PMID 10535998, PMID 15607730